EC 2.4.3.4: beta-galactoside alpha-2,3-sialyltransferase (BRENDA)
KEGG pathways: Glycosphingolipid biosynthesis - globo and isoglobo series; Mucin type O-glycan biosynthesis
MetaCyc pathways: ganglio-series glycosphingolipids biosynthesis; globo-series glycosphingolipids biosynthesis; mucin core 1 and core 2 O-glycosylation

Huang, S.; Day, T.W.; Choi, M.R.; Safa, A.R. Human beta-galactoside alpha-2,3-sialyltransferase (ST3Gal III) attenuated Taxol-induced apoptosis in ovarian cancer cells by downregulating caspase-8 activity (2009), Mol. Cell. Biochem., 331, 81-88.
Organisms: Homo sapiens
Function: physiological function (ST3Gal III overexpression inhibits Taxol-triggered caspase-8 activation. ST3Gal III upregulation produces cellular resistance to taxol and hence reduces the efficacy of taxol therapy)
Expression: up-regulated (taxol treatment upregulates ST3Gal III expression and forces expression of ST3Gal III attenuated taxol induced apoptosis. Taxol induces the expression of ST3Gal III by a post-transcriptional mechanism in SKOV-3 ovarian cancer cells)
Source tissue: SKOV-3 cell (expresses little ST3Gal III protein)
Cloning: full-length ST3Gal III DNA fragment subcloned into the pEF6/V5-His TOPO expression vector. SKOV-3 cells transfected with ST3Gal III-EF6
Application: drug development (ST3Gal III can serve as a therapeutic target of taxol therapy)
Names used: beta-galactoside a-2,3-sialyltransferase; ST3Gal III

Sugiarto, G.; Lau, K.; Li, Y.; Khedri, Z.; Yu, H.; Le, D.T.; Chen, X. Decreasing the sialidase activity of multifunctional Pasteurella multocida alpha2-3-sialyltransferase 1 (PmST1) by site-directed mutagenesis (2011), Mol. Biosyst., 7, 3021-3027.
Organisms: Pasteurella multocida
Substrates and products: CMP-N-acetylneuraminate + 4-methylumbelliferyl 4-O-beta-D-galactosyl-beta-D-glucoside -> CMP + 4-methylumbelliferyl alpha-N-acetylneuraminyl-(2->3)-beta-D-galactosyl-(1->4)-beta-D-glucoside (best substrate, about 37% conversion); CMP-N-acetylneuraminate + lactose -> CMP + NeuAcalpha(2->3)Galbeta(1->4)Glc
KM: 0.18 mM for CMP-N-acetylneuraminate (mutant enzyme E271F, in Tris-HCl buffer (100 mM, pH 8.5), at 37°C); 0.34 mM for CMP-N-acetylneuraminate (mutant enzyme E271F/R313Y, in Tris-HCl buffer (100 mM, pH 8.5), at 37°C); 0.44 mM for CMP-N-acetylneuraminate (wild type enzyme, in Tris-HCl buffer (100 mM, pH 8.5), at 37°C); 0.54 mM for 4-methylumbelliferyl 4-O-beta-D-galactosyl-beta-D-glucoside (mutant enzyme E271F/R313Y, in Tris-HCl buffer (100 mM, pH 8.5), at 37°C); 0.62 mM for CMP-N-acetylneuraminate (mutant enzyme R313Y, in Tris-HCl buffer (100 mM, pH 8.5), at 37°C); 0.67 mM for 4-methylumbelliferyl 4-O-beta-D-galactosyl-beta-D-glucoside (mutant enzyme R313Y, in Tris-HCl buffer (100 mM, pH 8.5), at 37°C); 0.71 mM for 4-methylumbelliferyl 4-O-beta-D-galactosyl-beta-D-glucoside (mutant enzyme E271F, in Tris-HCl buffer (100 mM, pH 8.5), at 37°C); 1.4 mM for 4-methylumbelliferyl 4-O-beta-D-galactosyl-beta-D-glucoside (wild type enzyme, in Tris-HCl buffer (100 mM, pH 8.5), at 37°C)
kcat: 2-8 s-1 for 4-methylumbelliferyl 4-O-beta-D-galactosyl-beta-D-glucoside (mutant enzyme E271F, in Tris-HCl buffer (100 mM, pH 8.5), at 37°C); 17 s-1 for 4-methylumbelliferyl 4-O-beta-D-galactosyl-beta-D-glucoside (mutant enzyme E271F/R313Y, in Tris-HCl buffer (100 mM, pH 8.5), at 37°C); 19 s-1 for CMP-N-acetylneuraminate (mutant enzyme R313Y, in Tris-HCl buffer (100 mM, pH 8.5), at 37°C); 19 s-1 for 4-methylumbelliferyl 4-O-beta-D-galactosyl-beta-D-glucoside (mutant enzyme R313Y, in Tris-HCl buffer (100 mM, pH 8.5), at 37°C); 23 s-1 for CMP-N-acetylneuraminate (mutant enzyme E271F/R313Y, in Tris-HCl buffer (100 mM, pH 8.5), at 37°C); 26 s-1 for CMP-N-acetylneuraminate (mutant enzyme E271F, in Tris-HCl buffer (100 mM, pH 8.5), at 37°C); 32 s-1 for CMP-N-acetylneuraminate (wild type enzyme, in Tris-HCl buffer (100 mM, pH 8.5), at 37°C); 47 s-1 for 4-methylumbelliferyl 4-O-beta-D-galactosyl-beta-D-glucoside (wild type enzyme, in Tris-HCl buffer (100 mM, pH 8.5), at 37°C)
kcat/KM: 28 mM-1 s-1 for 4-methylumbelliferyl 4-O-beta-D-galactosyl-beta-D-glucoside (mutant enzyme R313Y, in Tris-HCl buffer (100 mM, pH 8.5), at 37°C); 30 mM-1 s-1 for CMP-N-acetylneuraminate (mutant enzyme R313Y, in Tris-HCl buffer (100 mM, pH 8.5), at 37°C); 32 mM-1 s-1 for 4-methylumbelliferyl 4-O-beta-D-galactosyl-beta-D-glucoside (mutant enzyme E271F/R313Y, in Tris-HCl buffer (100 mM, pH 8.5), at 37°C); 34 mM-1 s-1 for 4-methylumbelliferyl 4-O-beta-D-galactosyl-beta-D-glucoside (wild type enzyme, in Tris-HCl buffer (100 mM, pH 8.5), at 37°C); 39 mM-1 s-1 for 4-methylumbelliferyl 4-O-beta-D-galactosyl-beta-D-glucoside (mutant enzyme E271F, in Tris-HCl buffer (100 mM, pH 8.5), at 37°C); 69 mM-1 s-1 for CMP-N-acetylneuraminate (mutant enzyme E271F/R313Y, in Tris-HCl buffer (100 mM, pH 8.5), at 37°C); 73 mM-1 s-1 for CMP-N-acetylneuraminate (wild type enzyme, in Tris-HCl buffer (100 mM, pH 8.5), at 37°C); 140 mM-1 s-1 for CMP-N-acetylneuraminate (mutant enzyme E271F, in Tris-HCl buffer (100 mM, pH 8.5), at 37°C)
Variants: E271F (the mutation does not affect alpha2-3-sialyltransferase activity); E271F/R313Y (the mutations do not affect alpha2-3-sialyltransferase activity); R313Y (the mutation does not affect alpha2-3-sialyltransferase activity)
pH range: 6-10
Cloning: expressed in Escherichia coli BL21 (DE3) cells
Purification: Ni2+-NTA column chromatography
Names used: alpha2-3-sialyltransferase 1 (multifunctional enzyme which has alpha2-6-sialyltransferase, alpha2-3-sialidase, and alpha2-3-trans-sialidase activities in addition to its major alpha2-3-sialyltransferase activity); ST1

Perez-Garay, M.; Arteta, B.; Pages, L.; de Llorens, R.; de Bolos, C.; Vidal-Vanaclocha, F.; Peracaula, R. alpha2,3-Sialyltransferase ST3Gal III modulates pancreatic cancer cell motility and adhesion in vitro and enhances its metastatic potential in vivo (2010), PLoS ONE, 5, e12524.
Organisms: Homo sapiens
Function: physiological function (the enzyme modulates pancreatic cancer cell motility and adhesion in vitro and enhances its metastatic potential in vivo. Isoform ST3Gal III increases de novo expression of SLex by enzymatic competition, enhances pancreatic adenocarcinoma cells adhesion to rh-E-selectin, and increases tumour cell adhesion to HSE cells)
Source tissue: CAPAN-1 cell; MDA-Panc-28 cell
Names used: alpha-2,3-sialyltransferase; ST3Gal III (isoform)

Lu, J.; Isaji, T.; Im, S.; Fukuda, T.; Kameyama, A.; Gu, J. Expression of N-acetylglucosaminyltransferase III suppresses alpha2,3-sialylation, and its distinctive functions in cell migration are attributed to alpha2,6-sialylation levels (2016), J. Biol. Chem., 291, 5708-5720.
Organisms: Homo sapiens
Inhibitors (-): overexpression of N-acetylglucosaminyltransferase III significantly inhibits alpha2,3-sialylation
Names used: beta-galactoside alpha2,3-sialyltransferase; St3gal

Gupta, R.; Matta, K.L.; Neelamegham, S. A systematic analysis of acceptor specificity and reaction kinetics of five human alpha(2,3)sialyltransferases Product inhibition studies illustrate reaction mechanism for ST3Gal-I (2016), Biochem. Biophys. Res. Commun., 469, 606-612 .
Organisms: Homo sapiens
Protein: ST3GAL1 (Q11201)
Natural substrates and products: CMP-N-acetyl-beta-neuraminate + a beta-D-galactosyl-(1->3)-N-acetyl-beta-D-galactosaminyl-R -> CMP + an N-acetyl-alpha-neuraminyl-(2->3)-beta-D-galactosyl-(1->3)-N-acetyl-beta-D-galactosaminyl-R
Substrates and products: CMP-N-acetyl-beta-neuraminate + asialofetuin -> CMP + ?; CMP-N-acetyl-beta-neuraminate + Galbeta(1->3)(GlcNAcbeta(1->6))GalNAc-OBn -> CMP + ?; CMP-N-acetyl-beta-neuraminate + Galbeta(1->3)GalNAc-OBn -> CMP + Neu5Acalpha(2->3)Galbeta(1->3)GalNAc-OBn; MeO-3-Galbeta(1->3)GalNAc-OBn is a poor acceptor for the enzyme
KM: 0.008 mM for Galbeta(1->3)(GlcNAcbeta(1->6))GalNAc-OBn (isoform ST3Gal-I, at pH 6.0 and 25°C); 0.05 mM for Galbeta(1->3)GalNAc-OBn (isoform ST3Gal-I, at pH 6.0 and 25°C)
Cloning: expressed in CHO cells and and HEK-293T cells
Purification: HisTrap column chromatography
Names used: alpha(2,3)sialyltransferase; ST3Gal-I (isoform)

Chandrasekaran, E.V.; Xue, J.; Xia, J.; Locke, R.D.; Matta, K.L.; Neelamegham, S. Reversible sialylation synthesis of cytidine 5-monophospho-N-acetylneuraminic acid from cytidine 5-monophosphate with alpha2,3-sialyl O-glycan-, glycolipid-, and macromolecule-based donors yields diverse sialylated products (2008), Biochemistry, 47, 320-330 .
Organisms: Rattus norvegicus
Protein: St3gal2 (Q11205)
Substrates and products: CMP + 3-O-[alpha-Neu5Ac-(2->3)-beta-D-Gal-(1->3)-alpha-D-GalNAc]-L-tyrosyl-[protein] <=> CMP-N-acetyl-beta-neuraminate + 3-O-[beta-D-Gal-(1->3)-alpha-D-GalNAc]-L-tyrosyl-[protein] (the enzyme synthesizes CMP-NeuAc by transferring NeuAc from the alpha-Neu5Ac-(2->3)-beta-D-Gal-(1->3)-alpha-D-GalNAc-unit of O-glycans)
Inhibitors (-): Sodium citrate (direct sialylation using CMP-N-acetyl-beta-neuraminate)
pH optimum: 4.8-6.4 (formation of CMP-N-acetyl-beta-neuraminate from CMP); 5.2-7.2 (direct sialylation using CMP-N-acetyl-beta-neuraminate)
Application: synthesis (the enzyme can be exploited for the enzymatic synthesis of diverse sialyl products)
Names used: ST3Gal-II

Shigeta, S.; Winter, H.C.; Goldstein, I.J. alpha-(2->3)- and alpha-(2->6)-Sialyltransferase activities present in three variants of Ehrlich tumor cells identification of the products derived from N-acetyllactosamine and beta-D-Gal-(1->3)-alpha-D-GalNAc-(1->O)-Bn (1994), Carbohydr. Res., 264, 111-121 .
Organisms: Mus musculus
Substrates and products: CMP-N-acetyl-beta-neuraminate + benzyl beta-D-Gal-(1->3)-alpha-D-GalNAc -> CMP + benzyl alpha-Neu5Ac-(2->3)-beta-D-Gal-(1->3)-alpha-D-GalNAc
Localisation: Golgi apparatus
Source tissue: Ehrlich ascites carcinoma cell

Sadler, J.E.; Rearick, J.I.; Paulson, J.C.; Hill, R.L. Purification to homogeneity of a beta-galactoside alpha2 leads to 3 sialyltransferase and partial purification of an alpha-N-acetylgalactosaminide alpha2 leads to 6 sialyltransferase from porcine submaxillary glands (1979), J. Biol. Chem., 254, 4434-4443 .
Organisms: Sus scrofa
Protein: ST3GAL1 (Q02745)
Substrates and products: CMP-N-acetyl-beta-neuraminate + [porcine submaxillary asialo-mucin]-(O-3-(beta-D-Gal-(1->3)-alpha-D-GalNAc-(1->)))-L-serine -> CMP + [porcine submaxillary asialo-mucin]-(O-3-(alpha-Neu5Ac-(2->3)-beta-D-Gal-(1->3)-alpha-D-GalNAc-(1->)))-L-serine; CMP-N-acetyl-beta-neuraminate + [porcine submaxillary asialo-mucin]-(O-3-(beta-D-Gal-(1->3)-alpha-D-GalNAc-(1->)))-L-threonine -> CMP + [porcine submaxillary asialo-mucin]-(O-3-(alpha-Neu5Ac-(2->3)-beta-D-Gal-(1->3)-alpha-D-GalNAc-(1->)))-L-threonine
Inhibitors (-): CDP (less effective than CTP); CMP (less effective than CTP); CTP (most potent inhibitor among cytidine nucleotides)
Ki: 0.00022 mM for CTP (pH and temperature not specified in the publication)
Function: metabolism (the enzyme is involved in biosynthesis of O-linked oligosaccharide chains of glycoproteins)
Localisation: membrane
Source tissue: submandibular gland
Molecular weight: 50000 Da (gel filtration, enzyme form A and B)
Storage: -20°C, 50% (w/v) glycerol, 6 months, no loss of activity

Rearick, J.I.; Sadler, J.E.; Paulson, J.C.; Hill, R.L. Enzymatic characterization of beta D-galactoside alpha2 leads to 3 sialyltransferase from porcine submaxillary gland (1979), J. Biol. Chem., 254, 4444-4451 .
Organisms: Sus scrofa
Protein: ST3GAL1 (Q02745)
Natural substrates and products: CMP-N-acetyl-beta-neuraminate + [antifreeze glycoprotein]-(O-3-(beta-D-Gal-(1->3)-alpha-D-GalNAc-(1->)))-L-serine -> CMP + [antifreeze glycoprotein]-(O-3-(alpha-Neu5Ac-(2->3)-beta-D-Gal-(1->3)-alpha-D-GalNAc-(1->)))-L-serine (the enzyme specifically modifies glycoproteins and glycolipids which contain the sequence beta-D-Gal-(1->3)-beta-D-GalNAc to form the sequence alpha-Neu5Ac-(2->3)-beta-D-Gal-(1->3)-beta-D-GalNAc); CMP-N-acetyl-beta-neuraminate + [antifreeze glycoprotein]-(O-3-(beta-D-Gal-(1->3)-alpha-D-GalNAc-(1->)))-L-threonine -> CMP + [antifreeze glycoprotein]-(O-3-(alpha-Neu5Ac-(2->3)-beta-D-Gal-(1->3)-alpha-D-GalNAc-(1->)))-L-threonine (the enzyme specifically modifies glycoproteins and glycolipids which contain the sequence beta-D-Gal-(1->3)-beta-D-GalNAc to form the sequence alpha-Neu5Ac-(2->3)-beta-D-Gal-(1->3)-beta-D-GalNAc); CMP-N-acetyl-beta-neuraminate + [asialoglycoprotein]-(O-3-(beta-D-Gal-(1->3)-alpha-D-GalNAc-(1->)))-L-serine -> CMP + [asialoglycoprotein]-(O-3-(alpha-Neu5Ac-(2->3)-beta-D-Gal-(1->3)-alpha-D-GalNAc-(1->)))-L-serine; CMP-N-acetyl-beta-neuraminate + [asialoglycoprotein]-(O-3-(beta-D-Gal-(1->3)-alpha-D-GalNAc-(1->)))-L-threonine -> CMP + [asialoglycoprotein]-(O-3-(alpha-Neu5Ac-(2->3)-beta-D-Gal-(1->3)-alpha-D-GalNAc-(1->)))-L-threonine (the enzyme specifically modifies glycoproteins and glycolipids which contain the sequence beta-D-Gal-(1->3)-beta-D-GalNAc to form the sequence alpha-Neu5Ac-(2->3)-beta-D-Gal-(1->3)-beta-D-GalNAc)
Substrates and products: CMP-N-acetyl-beta-neuraminate + [antifreeze glycoprotein]-(O-3-(beta-D-Gal-(1->3)-alpha-D-GalNAc-(1->)))-L-threonine -> CMP + [antifreeze glycoprotein]-(O-3-(alpha-Neu5Ac-(2->3)-beta-D-Gal-(1->3)-alpha-D-GalNAc-(1->)))-L-threonine; CMP-N-acetylneuraminate + beta-D-Gal-(1->3)-beta-D-GalNAc -> CMP + alpha-Neu5Ac-(2->3)-beta-D-Gal-(1->3)-beta-D-GalNAc (best acceptor substrate); with glycoprotein and ganglioside acceptors the substrate specificity is strict, with the sequence beta-D-Gal-(1->3)-alpha-D-GalNAc serving as the exclusive acceptor. The enzyme has an equilibrium random order mechanism
KM: 0.2 mM for beta-D-Gal-(1->3)-beta-D-GalNAc (pH 6.5, 37°C, enzyme form A); 0.21 mM for beta-D-Gal-(1->3)-beta-D-GalNAc (pH 6.5, 37°C, enzyme form B); 0.35 mM for [antifreeze glycoprotein]-(O-3-(beta-D-Gal-(1->3)-alpha-D-GalNAc-(1->)))-L-threonine (pH 6.5, 37°C, enzyme form A); 0.39 mM for [antifreeze glycoprotein]-(O-3-(beta-D-Gal-(1->3)-alpha-D-GalNAc-(1->)))-L-threonine (pH 6.5, 37°C, enzyme form B)
Function: metabolism (the enzyme specifically modifies glycoproteins and glycolipids which contain the sequence beta-D-Gal-(1->3)-beta-D-GalNAc to form the sequence alpha-Neu5Ac-(2->3)-beta-D-Gal-(1->3)-beta-D-GalNAc)
Source tissue: submandibular gland
Molecular weight: 50000 Da (gel filtrazion, enzyme form A and B)
pH optimum: 6.5 (assay at)
Temperature optimum: 37 °C (assay at)
Purification: purification of enzyme form A and B
Names used: beta-D-galactoside alpha2->3 sialyltransferase

Westcott, K.R.; Hill, R.L. Reconstitution of a porcine submaxillary gland beta-D-galactoside alpha 2-3 sialyltransferase into liposomes (1985), J. Biol. Chem., 260, 13116-13121 .
Organisms: Sus scrofa
Protein: ST3GAL1 (Q02745)
Activators (+): lysophosphatidylcholine (C16-18 acyl derivatives of lysophosphatidylcholine stimulate the activity of enzyme form A more extensively than the C14 acyl derivative, and the C12 acyl derivative is without effect on enzyme form A); phospholipid/octylglucoside liposomes (incorporation into phospholipid/octylglucoside liposomes activates enzyme form A); Triton X-100 (stimulates activity of enzyme form A. Enzyme form B is fully active in absence of detergents. Detergents stimulate the activity of enzyme form A by lowering the KD and KM of CMP-N-acetylneuraminate and increasing the Vmax of the reaction)
Inhibitors (-): lysophosphatidylglycerol (inhibition of enzyme form A and B); lysophosphatidylserine (inhibition of enzyme form A); octyl-D-glucoside (inhibition of enzyme form A and B)
Localisation: Golgi apparatus
Source tissue: submandibular gland
Molecular weight: 44000 Da (enzyme form B); 49000 Da (enzyme form A)

Higgins, E.A.; Siminovitch, K.A.; Zhuang, D.; Brockhausen, I.; Dennis, J.W. Aberrant O-linked oligosaccharide biosynthesis in lymphocytes and platelets from patients with the Wiskott-Aldrich syndrome (1991), J. Biol. Chem., 266, 6280-6290 .
Organisms: Homo sapiens
Natural substrates and products: CMP-N-acetylneuraminate + beta-D-galactosyl-(1->3)-N-acetyl-alpha-D-galactosaminyl-R -> CMP + alpha-N-acetylneuraminyl-(2->3)-beta-D-galactosyl-(1->3)-N-acetyl-alpha-D-galactosaminyl-R (the enzyme is involved in O-linked glycosylation pathway for synthesis of core 1 and core 2 oligosaccharides)
Substrates and products: CMP-N-acetylneuraminate + 4-nitrophenyl beta-D-Gal-(1->3)-alpha-D-GalNAc -> CMP + 4-nitrophenyl alpha-Neu5Ac-(2->3)-beta-D-Gal-(1->3)-alpha-D-GalNAc
Source tissue: lymphocyte (T-lymphocytes, Epstein-Barr virus immortalized B-lymphocytes)
pH optimum: 7 (assay at)
Names used: alpha3SA-T; CMP-SA:Gal63GalNAc-R alpha3-sialyltransferase (SA to Gal)

Sengupta, P.; Misra, A.K.; Suzuki, M.; Fukuda, M.; Hindsgaul, O. Chemoenzymatic synthesis of sialylated oligosaccharides for their evaluation in a polysialyltransferase assay (2003), Tetrahedron Lett., 44, 6037-6042 .
Organisms: Rattus norvegicus
Substrates and products: CMP-N-acetyl-beta-neuraminate + octyl beta-D-Gal-(1->3)-alpha-D-GalNAc -> CMP + octyl alpha-Neu5Ac-(2->3)-beta-D-Gal-(1->3)-alpha-D-GalNAc
Source tissue: liver
Application: synthesis (chemoenzymatic synthesis of sialylated oligosaccharides for their evaluation in a polysialyltransferase assay)

Fessner, W.D.; Mertsch, A.; He, N.; Yi, D.; Kickstein, M. An alpha2,3-sialyltransferase from Photobacterium phosphoreum with broad substrate scope Controlling hydrolytic activity by directed evolution (2020), Chem. Eur. J., 26, 11614-11624 .
Organisms: Photobacterium phosphoreum, Photobacterium phosphoreum JT-ISH-467
Protein: pst3-467 (A5LHX0) [Photobacterium phosphoreum, Photobacterium phosphoreum JT-ISH-467]
Substrates and products: CMP-N-acetyl-beta-neuraminate + lactose -> CMP + alpha2,3-SiaLac + Neu5Ac [Photobacterium phosphoreum, Photobacterium phosphoreum JT-ISH-467]
Variants: A151D (the mutant shows significantly improved properties as compared to the native enzyme. The mutant displays overall best performance in the synthesis of the GM3 trisaccharide (alpha2,3-Neu5Ac-Lac) from lactose in a one-pot, two-enzyme cascade) [Photobacterium phosphoreum]; L387A (the mutant shows significantly improved properties as compared to the native enzyme) [Photobacterium phosphoreum]; S359T/S360T (the mutant shows significantly improved properties as compared to the native enzyme) [Photobacterium phosphoreum]
Thermal stability: 47.1 °C (melting temperature) [Photobacterium phosphoreum]
Cloning: expressed in Escherichia coli BL21(DE3) cells [Photobacterium phosphoreum]
Purification: Ni-affinity column chromatography [Photobacterium phosphoreum]
Names used: 2,3SiaT [Photobacterium phosphoreum]

Noel, M.; Gilormini, P.A.; Cogez, V.; Yamakawa, N.; Vicogne, D.; Lion, C.; Biot, C.; Guerardel, Y.; Harduin-Lepers, A. Probing the CMP-sialic acid donor specificity of two human beta-D-galactoside sialyltransferases (ST3Gal I and ST6gal I) selectively acting on O- and N-glycosylproteins (2017), ChemBioChem, 18, 1251-1259 .
Organisms: Homo sapiens
Natural substrates and products: CMP-N-acetyl-beta-neuraminate + a beta-D-galactosyl-(1->3)-N-acetyl-alpha-D-galactosaminyl-R -> CMP + an N-acetyl-alpha-neuraminyl-(2->3)-beta-D-galactosyl-(1->3)-N-acetyl-alpha-D-galactosaminyl-R
Substrates and products: CMP-N-(4-pentynoyl)neuraminic acid + asialofetuin -> ?; CMP-N-acetyl-beta-neuraminate + asialofetuin -> ?; no activity with fetuin or alpha-1-acid glycoprotein (asialoorosomucoid)
KM: 0.04123 mM for CMP-N-acetyl-beta-neuraminate (recombinant enzyme DELTA56ST3GalI, at pH 6.2 and 37°C); 0.04903 mM for CMP-N-(4-pentynoyl)neuraminic acid (recombinant enzyme DELTA56ST3GalI, at pH 6.2 and 37°C)
Post-translational modification: glycoprotein
Cloning: enzyme DELTA56ST3Gal I lacking the first 56 amino acids is expressed in HEK-293 cells
Names used: beta-D-galactoside alpha2,3-sialyltransferase; Galbeta1,3GalNAc alpha2,3-sialyltransferase; ST3Gal I

Wen, K.; Sung, P.; Hsieh, S.; Chou, Y.; Lee, O.; Wu, C.; Wang, P. alpha2,3-Sialyltransferase type I regulates migration and peritoneal dissemination of ovarian cancer cells (2017), Oncotarget, 8, 29013-29027 .
Organisms: Homo sapiens
Inhibitors (-): soyasaponin I (competitive inhibitor)
Function: physiological function (the enzyme regulates ovarian cancer cell migration and peritoneal dissemination via epidermal growth factor receptor signaling)
Source tissue: epithelial ovarian cancer cell; ES-2 cell; MOSEC cell; OVCAR-3 cell
Subunits: x * 37000, SDS-PAGE
Application: medicine (the enzyme is a prognostic factor for migration and peritoneal dissemination of human ovarian cancer cells. High enzyme expression is associated with advanced stage epithelial ovarian cancer)
Names used: alpha2,3-sialyltransferase type I; ST3GalI

Ortiz-Soto, M.E.; Reising, S.; Schlosser, A.; Seibel, J. Structural and functional role of disulphide bonds and substrate binding residues of the human beta-galactoside alpha-2,3-sialyltransferase 1 (hST3Gal1) (2019), Sci. Rep., 9, 17993 .
Organisms: Homo sapiens
Protein: ST3GAL1 (Q11201)
Natural substrates and products: CMP-N-acetyl-beta-neuraminate + a beta-D-galactosyl-(1->3)-N-acetyl-alpha-D-galactosaminyl-R -> CMP + an N-acetyl-alpha-neuraminyl-(2->3)-beta-D-galactosyl-(1->3)-N-acetyl-alpha-D-galactosaminyl-R
Substrates and products: CMP-N-acetyl-beta-neuraminate + asialofetuin -> CMP + ?; CMP-N-acetyl-beta-neuraminate + benzyl 2-acetamido-2-deoxy-3-O-(beta-D-galactopyranosyl)-alpha-D-galactopyranoside -> CMP + ?
KM: 0.02 mM for benzyl 2-acetamido-2-deoxy-3-O-(beta-D-galactopyranosyl)-alpha-D-galactopyranoside (mutant enzyme C59S/C64S, at pH 7.4 and 37°C); 0.026 mM for benzyl 2-acetamido-2-deoxy-3-O-(beta-D-galactopyranosyl)-alpha-D-galactopyranoside (wild type enzyme, at pH 7.4 and 37°C); 0.096 mM for benzyl 2-acetamido-2-deoxy-3-O-(beta-D-galactopyranosyl)-alpha-D-galactopyranoside (mutant enzyme N170A, at pH 7.4 and 37°C); 0.105 mM for benzyl 2-acetamido-2-deoxy-3-O-(beta-D-galactopyranosyl)-alpha-D-galactopyranoside (mutant enzyme S148A, at pH 7.4 and 37°C); 0.106 mM for CMP-N-acetyl-beta-neuraminate (wild type enzyme, at pH 7.4 and 37°C); 0.121 mM for CMP-N-acetyl-beta-neuraminate (mutant enzyme C59S/C64S, at pH 7.4 and 37°C); 0.176 mM for CMP-N-acetyl-beta-neuraminate (mutant enzyme Y230F, at pH 7.4 and 37°C); 0.18 mM for CMP-N-acetyl-beta-neuraminate (mutant enzyme V315A, at pH 7.4 and 37°C); 0.184 mM for CMP-N-acetyl-beta-neuraminate (mutant enzyme N170A, at pH 7.4 and 37°C); 0.205 mM for CMP-N-acetyl-beta-neuraminate (mutant enzyme Y230A, at pH 7.4 and 37°C); 0.211 mM for benzyl 2-acetamido-2-deoxy-3-O-(beta-D-galactopyranosyl)-alpha-D-galactopyranoside (mutant enzyme N147S, at pH 7.4 and 37°C); 0.271 mM for CMP-N-acetyl-beta-neuraminate (mutant enzyme V315Y, at pH 7.4 and 37°C); 0.352 mM for benzyl 2-acetamido-2-deoxy-3-O-(beta-D-galactopyranosyl)-alpha-D-galactopyranoside (mutant enzyme Y230F, at pH 7.4 and 37°C); 0.444 mM for benzyl 2-acetamido-2-deoxy-3-O-(beta-D-galactopyranosyl)-alpha-D-galactopyranoside (mutant enzyme Y191A, at pH 7.4 and 37°C); 0.481 mM for CMP-N-acetyl-beta-neuraminate (mutant enzyme S148A, at pH 7.4 and 37°C); 0.549 mM for benzyl 2-acetamido-2-deoxy-3-O-(beta-D-galactopyranosyl)-alpha-D-galactopyranoside (mutant enzyme V315Y, at pH 7.4 and 37°C); 0.668 mM for CMP-N-acetyl-beta-neuraminate (mutant enzyme N147S, at pH 7.4 and 37°C); 0.854 mM for benzyl 2-acetamido-2-deoxy-3-O-(beta-D-galactopyranosyl)-alpha-D-galactopyranoside (mutant enzyme Y230A, at pH 7.4 and 37°C); 0.876 mM for CMP-N-acetyl-beta-neuraminate (mutant enzyme Y191A, at pH 7.4 and 37°C); 1.388 mM for benzyl 2-acetamido-2-deoxy-3-O-(beta-D-galactopyranosyl)-alpha-D-galactopyranoside (mutant enzyme V315A, at pH 7.4 and 37°C)
kcat: 0.13 s-1 for CMP-N-acetyl-beta-neuraminate (mutant enzyme V315Y, at pH 7.4 and 37°C); 0.2 s-1 for benzyl 2-acetamido-2-deoxy-3-O-(beta-D-galactopyranosyl)-alpha-D-galactopyranoside (mutant enzyme V315Y, at pH 7.4 and 37°C); 0.47 s-1 for benzyl 2-acetamido-2-deoxy-3-O-(beta-D-galactopyranosyl)-alpha-D-galactopyranoside (mutant enzyme Y191A, at pH 7.4 and 37°C); 0.62 s-1 for CMP-N-acetyl-beta-neuraminate (mutant enzyme N170A, at pH 7.4 and 37°C); 0.63 s-1 for CMP-N-acetyl-beta-neuraminate (mutant enzyme Y191A, at pH 7.4 and 37°C); 0.65 s-1 for benzyl 2-acetamido-2-deoxy-3-O-(beta-D-galactopyranosyl)-alpha-D-galactopyranoside (mutant enzyme N170A, at pH 7.4 and 37°C); 0.8 s-1 for benzyl 2-acetamido-2-deoxy-3-O-(beta-D-galactopyranosyl)-alpha-D-galactopyranoside (mutant enzyme N147S, at pH 7.4 and 37°C); 1.05 s-1 for CMP-N-acetyl-beta-neuraminate (mutant enzyme V315A, at pH 7.4 and 37°C); 1.21 s-1 for CMP-N-acetyl-beta-neuraminate (mutant enzyme N147S, at pH 7.4 and 37°C); 2.25 s-1 for CMP-N-acetyl-beta-neuraminate (mutant enzyme C59S/C64S, at pH 7.4 and 37°C); 2.28 s-1 for benzyl 2-acetamido-2-deoxy-3-O-(beta-D-galactopyranosyl)-alpha-D-galactopyranoside (mutant enzyme C59S/C64S, at pH 7.4 and 37°C); 2.32 s-1 for benzyl 2-acetamido-2-deoxy-3-O-(beta-D-galactopyranosyl)-alpha-D-galactopyranoside (mutant enzyme S148A, at pH 7.4 and 37°C); 2.42 s-1 for benzyl 2-acetamido-2-deoxy-3-O-(beta-D-galactopyranosyl)-alpha-D-galactopyranoside (mutant enzyme V315A, at pH 7.4 and 37°C); 2.5 s-1 for CMP-N-acetyl-beta-neuraminate (mutant enzyme Y230A, at pH 7.4 and 37°C); 2.7 s-1 for CMP-N-acetyl-beta-neuraminate (mutant enzyme Y230F, at pH 7.4 and 37°C); 2.97 s-1 for benzyl 2-acetamido-2-deoxy-3-O-(beta-D-galactopyranosyl)-alpha-D-galactopyranoside (mutant enzyme Y230A, at pH 7.4 and 37°C); 3.15 s-1 for benzyl 2-acetamido-2-deoxy-3-O-(beta-D-galactopyranosyl)-alpha-D-galactopyranoside (wild type enzyme, at pH 7.4 and 37°C); 3.35 s-1 for CMP-N-acetyl-beta-neuraminate (wild type enzyme, at pH 7.4 and 37°C); 3.47 s-1 for benzyl 2-acetamido-2-deoxy-3-O-(beta-D-galactopyranosyl)-alpha-D-galactopyranoside (mutant enzyme Y230F, at pH 7.4 and 37°C); 3.65 s-1 for CMP-N-acetyl-beta-neuraminate (mutant enzyme S148A, at pH 7.4 and 37°C)
kcat/KM: 0.37 mM-1 s-1 for benzyl 2-acetamido-2-deoxy-3-O-(beta-D-galactopyranosyl)-alpha-D-galactopyranoside (mutant enzyme V315Y, at pH 7.4 and 37°C); 0.47 mM-1 s-1 for CMP-N-acetyl-beta-neuraminate (mutant enzyme V315Y, at pH 7.4 and 37°C); 0.72 mM-1 s-1 for CMP-N-acetyl-beta-neuraminate (mutant enzyme Y191A, at pH 7.4 and 37°C); 1.05 mM-1 s-1 for benzyl 2-acetamido-2-deoxy-3-O-(beta-D-galactopyranosyl)-alpha-D-galactopyranoside (mutant enzyme Y191A, at pH 7.4 and 37°C); 1.75 mM-1 s-1 for benzyl 2-acetamido-2-deoxy-3-O-(beta-D-galactopyranosyl)-alpha-D-galactopyranoside (mutant enzyme V315A, at pH 7.4 and 37°C); 1.87 mM-1 s-1 for CMP-N-acetyl-beta-neuraminate (mutant enzyme N147S, at pH 7.4 and 37°C); 3.35 mM-1 s-1 for CMP-N-acetyl-beta-neuraminate (mutant enzyme N170A, at pH 7.4 and 37°C); 3.47 mM-1 s-1 for benzyl 2-acetamido-2-deoxy-3-O-(beta-D-galactopyranosyl)-alpha-D-galactopyranoside (mutant enzyme Y230A, at pH 7.4 and 37°C); 3.78 mM-1 s-1 for benzyl 2-acetamido-2-deoxy-3-O-(beta-D-galactopyranosyl)-alpha-D-galactopyranoside (mutant enzyme N147S, at pH 7.4 and 37°C); 5.83 mM-1 s-1 for CMP-N-acetyl-beta-neuraminate (mutant enzyme V315A, at pH 7.4 and 37°C); 6.77 mM-1 s-1 for benzyl 2-acetamido-2-deoxy-3-O-(beta-D-galactopyranosyl)-alpha-D-galactopyranoside (mutant enzyme N170A, at pH 7.4 and 37°C); 7.58 mM-1 s-1 for CMP-N-acetyl-beta-neuraminate (mutant enzyme S148A, at pH 7.4 and 37°C); 9.85 mM-1 s-1 for benzyl 2-acetamido-2-deoxy-3-O-(beta-D-galactopyranosyl)-alpha-D-galactopyranoside (mutant enzyme Y230F, at pH 7.4 and 37°C); 12.2 mM-1 s-1 for CMP-N-acetyl-beta-neuraminate (mutant enzyme Y230A, at pH 7.4 and 37°C); 15.33 mM-1 s-1 for CMP-N-acetyl-beta-neuraminate (mutant enzyme Y230F, at pH 7.4 and 37°C); 18.6 mM-1 s-1 for CMP-N-acetyl-beta-neuraminate (mutant enzyme C59S/C64S, at pH 7.4 and 37°C); 22.07 mM-1 s-1 for benzyl 2-acetamido-2-deoxy-3-O-(beta-D-galactopyranosyl)-alpha-D-galactopyranoside (mutant enzyme S148A, at pH 7.4 and 37°C); 31.6 mM-1 s-1 for CMP-N-acetyl-beta-neuraminate (wild type enzyme, at pH 7.4 and 37°C); 114.17 mM-1 s-1 for benzyl 2-acetamido-2-deoxy-3-O-(beta-D-galactopyranosyl)-alpha-D-galactopyranoside (mutant enzyme C59S/C64S, at pH 7.4 and 37°C); 121.15 mM-1 s-1 for benzyl 2-acetamido-2-deoxy-3-O-(beta-D-galactopyranosyl)-alpha-D-galactopyranoside (wild type enzyme, at pH 7.4 and 37°C)
Variants: C59S/C64S (the mutant shows reduced activity compared to the wild type enzyme); H299A (inactive); H316A (inactive); N147S (the mutant shows strongly reduced activity compared to the wild type enzyme); N170A (the mutant shows strongly reduced activity compared to the wild type enzyme); S148A (the mutant shows strongly reduced activity compared to the wild type enzyme); V315A (the mutant shows strongly reduced activity compared to the wild type enzyme); V315Y (the mutant shows strongly reduced activity compared to the wild type enzyme); Y191A (the mutant shows strongly reduced activity compared to the wild type enzyme); Y230A (the mutant shows strongly reduced activity compared to the wild type enzyme); Y230F (the mutant shows strongly reduced activity compared to the wild type enzyme); Y300A (inactive)
Subunits: x * 66200, maltose-binding-protein-fused recombinant enzyme, SDS-PAGE
Cloning: expressed in Escherichia coli Origami2 (DE3) cells
Purification: His-Select nickel affinity column chromatography and Superdex S200 gel filtration
Names used: beta-galactoside alpha-2,3-sialyltransferase 1; ST3GAL1

Schelch, S.; Eibinger, M.; Gross Belduma, S.; Petschacher, B.; Kuballa, J.; Nidetzky, B. Engineering analysis of multienzyme cascade reactions for 3'-sialyllactose synthesis (2021), Biotechnol. Bioeng., 118, 4290-4304 .
Organisms: Pasteurella dagmatis
Natural substrates and products: CMP-N-acetyl-beta-neuraminate + lactose <=> CMP + 3'-sialyllactose + N-acetyl-beta-D-neuraminate
Substrates and products: CMP-N-acetyl-beta-neuraminate + 2-nitrophenyl D-galactose -> ?
KM: 1.1 mM for CMP-N-acetyl-beta-neuraminate (at pH 8.0 37°C); 1.5 mM for lactose (at pH 8.0 37°C)
kcat/KM: 2.7 mM-1 s-1 for CMP-N-acetyl-beta-neuraminate (at pH 8.0 37°C); 16 mM-1 s-1 for lactose (at pH 8.0 37°C)
pH optimum: 8
Purification: His-tag affinity column chromatography

Milcheva, R.; Janega, P.; Petkova, S.; Todorova, K.; Ivanov, D.; Babál, P. Absence of ST3GAL2 and ST3GAL4 sialyltransferase expressions in the nurse cell of Trichinella spiralis (2022), Bulg. J. Vet. Med., 25, 130-138 .
Organisms: Homo sapiens
Expression: down-regulated (the expressions of both enzyme forms ST3GAL2 and ST3GAL4 are significantly diminished in the mature nurse cell 30 days post infection with Trichinella spiralis)
Source tissue: skeletal muscle
Names used: beta-galactoside-alpha-2,3-sialyltransferase 2; beta-galactoside-alpha-2,3-sialyltransferase 4; ST3GAL2; ST3GAL4

Guerrero, P.; Miro, L.; Wong, B.; Massaguer, A.; Martinez-Bosch, N.; de Llorens, R.; Navarro, P.; Konstantopoulos, K.; Llop, E.; Peracaula, R. Knockdown of alpha2,3-sialyltransferases impairs pancreatic cancer cell migration, invasion and E-selectin-dependent adhesion (2020), Int. J. Mol. Sci., 21, 1-24 .
Organisms: Homo sapiens
Natural substrates and products: CMP-N-acetyl-beta-neuraminate + a type 3 histo-blood group antigen precursor disaccharide -> an N-acetyl-alpha-neuraminyl-(2->3)-beta-D-galactosyl-(1->3)-N-acetyl-alpha-D-galactosaminyl-R + CMP + H+
Function: malfunction (downregulation of isoforms ST3GAL3 and ST3GAL4 results in a significant decrease in cell migration and invasion as well as E-selectin-dependent adhesion of pancreatic cancer cells. Downregulation of isoforms ST3GAL4 and ST3GAL3 in BxPC-3 and Capan-1 cells reduces sLex expression)
Source tissue: AsPC-1 cell; BxPC-3 cell; CAPAN-1 cell; CAPAN-2 cell; HPAF-2 cell; Panc 10.05 cell; pancreatic cancer cell; SW-1990 cell
Names used: beta-galactoside alpha2,3-sialyltransferase; ST3Gal3; ST3GAL4